Bordbar2011_TissueSpecific-Adipocyte_MetabolicNetwork (BioModels MODEL1111070000): Phospholipid Metabolism
Organism: Homo sapiens
14 reactions and 39 genes.

- ATP + Choline → ADP + Choline phosphate + H+ in the cytoplasm. Choline kinase (EC 2.7.1.32), encoded by NM_212469.1 or NM_001277.2 or NM_152253.1 or NM_005198.3.
- CTP + H+ + 0.001 Phosphatidate, adipocyte ⇌ 0.001 CDPdiacylglycerol, human adipocyte + Diphosphate in the mitochondrion. CDP-Diacylglycerol synthetase, mitochondrial, human adipocyte, encoded by NM_003818.2.
- 0.001 CDPdiacylglycerol, human adipocyte + sn-Glycerol 3-phosphate ⇌ CMP + H+ + 0.001 Phosphatidylglycerophosphate, human adipocyte in the mitochondrion. CDP-diacylglycerol--serine O-phosphatidyltransferae, mitochondrial, human adipoctye, encoded by NM_024419.3.
- H2O + 0.001 Phosphatidylglycerophosphate, human adipocyte → 0.001 phosphatidylglycerol, human adipocyte + Phosphate in the mitochondrion. phosphatidylglycerol phosphate phosphatase A, mitochondrial, human adipocyte, no gene assigned.
- 0.001 dihydroceramide, adipoctye + H+ + Nicotinamide adenine dinucleotide phosphate - reduced + O2 → 0.001 ceramide, adipocyte + 2 H2O + Nicotinamide adenine dinucleotide phosphate in the cytoplasm. Dihydroceramide desaturase, adipocyte, encoded by NM_003676.2 or NM_144780.1 or NM_206918.1.
- 0.007 Dodecanoyl-CoA (n-C12:0CoA) + 0.001 docosenoyl-CoA (C22:1CoA, n-9) + 0.002 docosahexaenoyl-CoA (C22:6CoA, n-3) + 0.002 docosapentaenoyl-CoA (C22:5CoA, n-3) + 0.002 Eicosanoyl-CoA (n-C20:0CoA) + 0.003 eicosadienoyl-CoA (C20:2CoA, n-6) + 0.002 eicosenoyl-CoA (C20:1CoA, n-11) + 0.007 eicosenoyl-CoA (C20:1CoA, n-9) + 0.003 eicosatrienoyl-CoA (C20:3CoA, n-6) + 0.004 eicosatetraenoyl-CoA (C20:4CoA, n-6) + sn-Glycerol 3-phosphate + 0.03 hexadecenoyl-CoA (C16:1CoA, n-7) + 0.005 hexadecenoyl-CoA (C16:1CoA, n-9) + 0.003 heptadecenoyl CoA (C17:1CoA, n-8) + 0.159 octadecadienoyl-CoA (C18:2CoA, n-6) + 0.005 octadecatrienoyl-CoA (C18:3CoA, n-3) + 0.003 octadecenoyl-CoA (C18:1CoA, n-5) + 0.018 octadecenoyl-CoA (C18:1CoA, n-7) + 0.393 octadecenoyl-CoA (C18:1CoA, n-9) + 0.002 ocosatetraenoyl-CoA (C22:4CoA, n-6) + 0.003 pentadecanoyl-CoA (C15:0CoA) + 0.243 Palmitoyl-CoA (n-C16:0CoA) + 0.064 Stearyl-CoA (n-C18:0CoA) + 0.037 Tetradecanoyl-CoA (n-C14:0CoA) + 0.002 tetradecenoyl-CoA (C14:1CoA, n-5) → 0.001 1-Acyl-sn-glycerol 3-phosphate, adipocyte + Coenzyme A in the cytoplasm. glycerol 3-phosphate acyltransferase, adipocyte specific, encoded by NM_032717.3 or NM_020918.2.
- 0.001 1-Acyl-sn-glycerol 3-phosphate, adipocyte + 0.007 Dodecanoyl-CoA (n-C12:0CoA) + 0.001 docosenoyl-CoA (C22:1CoA, n-9) + 0.002 docosahexaenoyl-CoA (C22:6CoA, n-3) + 0.002 docosapentaenoyl-CoA (C22:5CoA, n-3) + 0.002 Eicosanoyl-CoA (n-C20:0CoA) + 0.003 eicosadienoyl-CoA (C20:2CoA, n-6) + 0.002 eicosenoyl-CoA (C20:1CoA, n-11) + 0.007 eicosenoyl-CoA (C20:1CoA, n-9) + 0.003 eicosatrienoyl-CoA (C20:3CoA, n-6) + 0.004 eicosatetraenoyl-CoA (C20:4CoA, n-6) + 0.03 hexadecenoyl-CoA (C16:1CoA, n-7) + 0.005 hexadecenoyl-CoA (C16:1CoA, n-9) + 0.003 heptadecenoyl CoA (C17:1CoA, n-8) + 0.159 octadecadienoyl-CoA (C18:2CoA, n-6) + 0.005 octadecatrienoyl-CoA (C18:3CoA, n-3) + 0.003 octadecenoyl-CoA (C18:1CoA, n-5) + 0.018 octadecenoyl-CoA (C18:1CoA, n-7) + 0.393 octadecenoyl-CoA (C18:1CoA, n-9) + 0.002 ocosatetraenoyl-CoA (C22:4CoA, n-6) + 0.003 pentadecanoyl-CoA (C15:0CoA) + 0.243 Palmitoyl-CoA (n-C16:0CoA) + 0.064 Stearyl-CoA (n-C18:0CoA) + 0.037 Tetradecanoyl-CoA (n-C14:0CoA) + 0.002 tetradecenoyl-CoA (C14:1CoA, n-5) → Coenzyme A + 0.001 Phosphatidate, adipocyte in the cytoplasm. 1-Acyl-glycerol-3-phosphate acyltransferase, adipocyte specific, encoded by NM_006411.2 or NM_001037553.1 or NM_020132.4 or NM_001002257.1 or NM_020133.2 or NM_032741.3 or NM_001012727.1 or NM_006412.3 or NM_018361.3 or NM_153613.2 or NM_178819.2 or NM_182551.3.
- H2O + 0.001 Phosphatidate, adipocyte → 0.001 1,2-Diacylglycerol, human adipocyte + Phosphate in the cytoplasm. diacylglycerol pyrophosphate phosphatase, human adipocyte, encoded by NM_177414.1 or NM_177526.1 or NM_003713.3 or NM_176895.1 or NM_003712.2 or NM_003711.2 or NM_177543.1.
- 0.001 1,2-Diacylglycerol, human adipocyte + CDPcholine → CMP + H+ + 0.001 Phosphatidylcholine, human adipoctye in the cytoplasm. diacylglycerol cholinephosphotransferase, human adipocyte, encoded by NM_020244.2 or NM_006090.3 or NM_001007794.1.
- Choline + 0.001 Phosphatidylserine, human adipocyte ⇌ 0.001 Phosphatidylcholine, human adipoctye + L-Serine in the cytoplasm. Phosphatidylserine synthase 1, human adipocyte, encoded by NM_014754.1.
- CTP + H+ + 0.001 Phosphatidate, adipocyte ⇌ 0.001 CDPdiacylglycerol, human adipocyte + Diphosphate in the cytoplasm. CDP-Diacylglycerol synthetase, human adipocyte, encoded by NM_001263.2.
- 0.001 CDPdiacylglycerol, human adipocyte + myo-Inositol → CMP + H+ + 0.001 phosphatidyl-1D-myo-inositol, human adipocyte in the cytoplasm. phosphatidylinositol synthase, human adipocyte, encoded by NM_006319.3.
- ATP + Bicarbonate + Propanoyl-CoA (C3:0CoA) ⇌ ADP + H+ + (S)-Methylmalonyl-CoA + Phosphate in the mitochondrion. Propionyl-CoA carboxylase, mitochondrial, encoded by NM_000282.2 and NM_000532.2.
- H+ + 0.001 Phosphatidylserine, human adipocyte → CO2 + 0.001 phosphatidylethanolamine, human adipoctye in the cytoplasm. phosphatidylserine decarboxylase, human adipocyte, encoded by NM_014338.3.

Genes: NM_006411.2, NM_001037553.1, NM_020132.4, NM_001002257.1, NM_020133.2, NM_032741.3, NM_001012727.1, NM_006412.3, NM_018361.3, NM_153613.2, NM_178819.2, NM_182551.3, NM_024419.3, NM_212469.1, NM_001277.2, NM_152253.1, NM_005198.3, NM_020244.2, NM_006090.3, NM_001007794.1, NM_177414.1, NM_177526.1, NM_003713.3, NM_176895.1, NM_003712.2, NM_003711.2, NM_177543.1, NM_001263.2, NM_003818.2, NM_003676.2, NM_144780.1, NM_206918.1, NM_032717.3, NM_020918.2, NM_006319.3, NM_000282.2, NM_000532.2, NM_014338.3, NM_014754.1